Automatic matches of the figure's words to Homo sapiens gene names (unchecked): CTNNB1, ERBB2, CDH1, APC

Caption: Tyrosine phosphorylation of β-catenin, which transiently inactivates the E-cadherin-mediated cell adhesion system and may stimulate the APC-β-catenin-Tcf (Wingless-Wnt signaling) pathway, in streak lesions at the invading front of a colorectal cancer.
Paper: Inactivation of the E-Cadherin-Mediated Cell Adhesion System in Human Cancers. Setsuo Hirohashi. Am J Pathol. 1998 Aug;153(2):333-339. PMC1852964, Figure 2
Pathway figure: Tyrosine phosphorylation of Beta-catenin, which transiently inactivates the E-cadherin-mediated cell adhesion system and may stimulate the APC-Beta-catenin-Tcf (Wingless-Wnt signaling) pathway, in streak lesions at the invading front of a colorectal cancer
